Donepezil
Apis mellifera, Comparative Toxicogenomics Database, MeSH D000077265

Effects on cell and tissue processes:
- Donepezil results in decreased acetylcholine catabolic process, in Head (PMID 23386834)
- Donepezil results in decreased acetylcholine catabolic process, in Intestines (PMID 23386834)
- Donepezil results in increased grooming behavior (PMID 23386834)
- Donepezil results in decreased locomotion (PMID 23386834)
- Donepezil results in decreased righting reflex (PMID 23386834)
